Decrease, GLI1/2 translocation to nucleus
Key event 2028, AOP-Wiki

Level of organisation: Molecular
Cell type: cell
Component: process protein import into nucleus, translocation (GO:0000060), object zinc finger protein GLI1 (PR:000008026), action decreased
Component: process protein import into nucleus, translocation (GO:0000060), object zinc finger protein GLI2 (PR:000008027), action decreased
Upstream events: Decrease, Smoothend relocation and activation
Downstream events: Decrease, GLI1/2 target gene expression
Life stages: Embryo (high), All life stages (high)
Sex: Unspecific

Part of:
- Antagonism of Smoothened receptor leading to orofacial clefting (AOP 460, as key event)
- Decrease, cholesterol synthesis leads to orofacial clefting (AOP 502, as key event)

How it works:
The Glioma-associated onocogene (Gli) family of zinc finger transcription factors (Gli1, Gli2, Gli3) are the primarily downstream effectors of the Hedgehog (HH) signaling cascade. When HH ligand binds to Patched (PTCH), its’ inhibition on SMO is relieved. SMO this then able to accumulate to the tip of primary cilium in its’ active form (Corbit, Aanstad et al. 2005, Rohatgi, Milenkovic et al. 2007, Kim, Kato et al. 2009). SMO causes the GLI family to become dislodged from their complex with the negative regulator of HH signaling, Suppressor of Fused (Sufu) (Kogerman, Grimm et al. 1999, Pearse, Collier et al. 1999, Stone, Murone et al. 1999, Tukachinsky, Lopez et al. 2010). The GLI-Sufu complex maintains retention of Gli in the cytosol allowing for exposure to phosphorylation via protein kinase A (PKA) which inhibits downstream signal transduction (Tuson, He et al. 2011). When SMO is activated the GLI2/3-Sufu complex is dismantled allowing for retrograde transport of GLI back into the nucleus (Kim, Kato et al. 2009).
The GLI family is found in both a long activator form (GliA) or a proteolytically cleaved repressor form (GliR). Current understanding is that Gli3 functions primarily as a repressor while Gli1 and Gli2 function mainly as activators of the pathway and that recruitment of SMO to the cilium leads to a increase in the ratio of GliA:GliR (Hui and Angers 2011, Liu 2016).

How it is measured or detected:
- A nuclear translocation assay (NTA) can be applied to determine the amount of protein that translocate into the nucleus (Dixon and Lim 2010).
- Nuclear protein extracts can be analysed to determine if the protein of interest (GLI1/2) translocated to the nucleus (Kim, Kato et al. 2009).
- Immunofluorescence and microscopy can be used to determine how much of a protein has translocated to the nucleus. Primary antibodies can be used to tag GLI in combination with a secondary stain for the nucleus (Blotta, Jakubikova et al. 2012).

Taxonomic applicability:
- Sex- The Gli family of transcription factors is present in both male and females and differences in activation or antagonism between sex have not been demonstrated.
- Life stages- The Hedgehog pathway is a major pathway in embryonic development. Aberrant activation of HH signalling is known to cause cancer (Dahmane, Lee et al. 1997, Kimura, Stephen et al. 2005). For these reasons all stages of life are of relevance.
- Taxonomic-HH signalling including the Gli transcription factors is present in vertebrates and some invertebrates inclubind flies (Denef, Neubüser et al. 2000, Huangfu and Anderson 2005)

References:
Blotta, S., J. Jakubikova, T. Calimeri, A. M. Roccaro, N. Amodio, A. K. Azab, U. Foresta, C. S. Mitsiades, M. Rossi, K. Todoerti, S. Molica, F. Morabito, A. Neri, P. Tagliaferri, P. Tassone, K. C. Anderson and N. C. Munshi (2012). "Canonical and noncanonical Hedgehog pathway in the pathogenesis of multiple myeloma." Blood 120(25): 5002-5013.
Corbit, K. C., P. Aanstad, V. Singla, A. R. Norman, D. Y. R. Stainier and J. F. Reiter (2005). "Vertebrate Smoothened functions at the primary cilium." Nature 437(7061): 1018-1021.
Dahmane, N., J. Lee, P. Robins, P. Heller and A. Ruiz i Altaba (1997). "Activation of the transcription factor Gli1 and the Sonic hedgehog signalling pathway in skin tumours." Nature 389(6653): 876-881.
Denef, N., D. Neubüser, L. Perez and S. M. Cohen (2000). "Hedgehog induces opposite changes in turnover and subcellular localization of patched and smoothened." Cell 102(4): 521-531.
Dixon, A. S. and C. S. Lim (2010). "The nuclear translocation assay for intracellular protein-protein interactions and its application to the Bcr coiled-coil domain." Biotechniques 49(1): 519-524.
Huangfu, D. and K. V. Anderson (2005). "Cilia and Hedgehog responsiveness in the mouse." Proc Natl Acad Sci U S A 102(32): 11325-11330.
Hui, C. C. and S. Angers (2011). "Gli proteins in development and disease." Annu Rev Cell Dev Biol 27: 513-537.
Kim, J., M. Kato and P. A. Beachy (2009). "Gli2 trafficking links Hedgehog-dependent activation of Smoothened in the primary cilium to transcriptional activation in the nucleus." Proc Natl Acad Sci U S A 106(51): 21666-21671.
Kimura, H., D. Stephen, A. Joyner and T. Curran (2005). "Gli1 is important for medulloblastoma formation in Ptc1+/- mice." Oncogene 24(25): 4026-4036.
Kogerman, P., T. Grimm, L. Kogerman, D. Krause, A. B. Undén, B. Sandstedt, R. Toftgård and P. G. Zaphiropoulos (1999). "Mammalian suppressor-of-fused modulates nuclear-cytoplasmic shuttling of Gli-1." Nat Cell Biol 1(5): 312-319.
Liu, K. J. (2016). "Craniofacial Ciliopathies and the Interpretation of Hedgehog Signal Transduction." PLoS Genet 12(12): e1006460.
Pearse, R. V., 2nd, L. S. Collier, M. P. Scott and C. J. Tabin (1999). "Vertebrate homologs of Drosophila suppressor of fused interact with the gli family of transcriptional regulators." Dev Biol 212(2): 323-336.
Rohatgi, R., L. Milenkovic and M. P. Scott (2007). "Patched1 regulates hedgehog signaling at the primary cilium." Science 317(5836): 372-376.
Stone, D. M., M. Murone, S. Luoh, W. Ye, M. P. Armanini, A. Gurney, H. Phillips, J. Brush, A. Goddard, F. J. de Sauvage and A. Rosenthal (1999). "Characterization of the human suppressor of fused, a negative regulator of the zinc-finger transcription factor Gli." J Cell Sci 112 ( Pt 23): 4437-4448.
Tukachinsky, H., L. V. Lopez and A. Salic (2010). "A mechanism for vertebrate Hedgehog signaling: recruitment to cilia and dissociation of SuFu-Gli protein complexes." J Cell Biol 191(2): 415-428.
Tuson, M., M. He and K. V. Anderson (2011). "Protein kinase A acts at the basal body of the primary cilium to prevent Gli2 activation and ventralization of the mouse neural tube." Development 138(22): 4921-4930.